mitochondrion nucleoid
Organism: Homo sapiens
Source: Ramilowski location, location

Members (12):
- ATAD3A, DHX30, GRSF1, POLG, SHMT2, SSBP1, SUPV3L1, TEFM, TFAM, TRMT10C, TWNK, UQCC2